# Proacaciberin
KEGG compound C08337

Properties
Formula: C16H25NO10
Exact mass: 391.1478
Mol weight: 391.37

Classification
Phytochemical compounds > Amino acid related compounds > Cyanogenic glucosides > Cyanogenic glucosides derived from leucine
Glycosides > O-glycosides > Cyanogenic glycosides

Cross-references
CAS: 79197-21-0
PubChem: 10535
ChEBI: 8422
KNApSAcK: C00001451
J-GLOBAL: J56.251C
